Caption: Proposed metabolic pathway for the microbial degradation of RB5. The initial azo bond cleavage is catalyzed by NADH-DCIP reductase, producing aromatic amines including 1,2,7-triamino-8-hydroxy-3,6-naphthalene disulfonate and 1-sulphonic-2-(4-aminobenzenesulphonyl) ethanol. Subsequent desulfonation, deamination, and oxidation steps lead to the formation of simpler intermediates such as aniline, naphthalene, benzoic acid, and phthalic anhydride. These are further metabolized through ring fission into TCA cycle precursors, eventually resulting in complete mineralization into CO₂ and H₂O
Paper: Efficient biodegradation and detoxification of reactive black 5 using a newly constructed bacterial consortium. Manar K. Abd Elnabi, et al. Microb Cell Fact. 2025;24(NA). PMC12218093, F8
Pathway figure: Proposed metabolic pathway for the microbial degradation of RB5
